# Globoside Forssman

SwissLipids class SLM:000501400.
Synonyms: N-acetyl-alpha-D-galactosaminyl-(1->3)-N-acetyl-beta-D-galactosaminyl-(1->3)-alpha-D-galactosyl-(1->4)-beta-D-galactosyl-(1->4)-beta-D-glucosyl-(1<->1')-ceramide
Parent class: Globoside
Formula: C38H63N3O28R2
SMILES: [C@@H]1([C@H](O[C@@H](O[C@@H]2[C@H]([C@H](O[C@H]3[C@H](O[C@@H](O[C@@H]4[C@H](O[C@@H](OC[C@@H]([C@@H](*)O)NC(=O)*)[C@@H]([C@H]4O)O)CO)[C@@H]([C@H]3O)O)CO)O[C@@H]([C@@H]2O)CO)O)[C@@H]([C@H]1O[C@H]5[C@@H]([C@H]([C@@H](O)[C@H](O5)CO)O)NC(C)=O)NC(C)=O)CO)O
ChEBI: CHEBI:90400
Subclasses: Globoside Forssman (d18:1(4E)); Globoside Forssman (d18:0); Globoside Forssman (t18:0)
PMIDs: 10506200, 1418679, 14573676, 8855242